Fatty acid biosynthesis in Sphingopyxis alaskensis (strain DSM 13593 / LMG 18877 / RB2256) (Sphingomonas alaskensis)

Class: Lipid metabolism

Member: Acyl carrier protein, gene acpP (Sala_0280), UniProt Q1GWG9
  Location: Cytoplasm
  Function: Carrier of the growing fatty acid chain in fatty acid biosynthesis.
  Evidence for the pathway: by sequence model
Member: Beta-ketoacyl-[acyl-carrier-protein] synthase III, gene fabH (Sala_1418), UniProt Q1GT90, EC 2.3.1.180
  malonyl-[ACP] + acetyl-CoA + H(+) = 3-oxobutanoyl-[ACP] + CO2 + CoA [RHEA:12080]
  Location: Cytoplasm
  Evidence for the pathway: by sequence model
